Target: NR1H2
Organism: Homo sapiens
Identifier: P55055
Protein name: Oxysterols receptor LXR-beta

Regulation collected from pathway and interaction resources:
- RXRA (Retinoic acid receptor RXR-alpha) activates NR1H2 [Cui2007, DIP, HINT, HPRD, Lit-BM-17, SIGNOR, SPIKE, SignaLink3, Wang; PMID 24561505, 15722453, 7760852, 15604093, 14993927, 16189514, 23331499, 9199332]
- RXRB (Retinoic acid receptor RXR-beta) activates NR1H2 [BioGRID, HINT, HPRD, HuRI, Lit-BM-17, SIGNOR, SPIKE, SignaLink3, Wang; PMID 10187832, 27011007, 27599745, 15604093, 14993927, 16189514, 23331499]
- NR0B2 (Nuclear receptor subfamily 0 group B member 2) activates NR1H2 [HPRD, SPIKE, SignaLink3; PMID 12198243, 16189514, 23331499]
- PPARA (Peroxisome proliferator-activated receptor alpha) activates NR1H2 [SignaLink3; PMID 15722453, 23331499]
- PPARD (Peroxisome proliferator-activated receptor delta) activates NR1H2 [SignaLink3; PMID 15722453, 23331499]
- PPARG (Peroxisome proliferator-activated receptor gamma) activates NR1H2 [SignaLink3; PMID 15722453, 23331499]
- CAMK2G (Calcium/calmodulin-dependent protein kinase type II subunit gamma) acts on NR1H2 [PhosphoSite; PMID 21331046]
- Signalling regulators without a cited paper, each acts on NR1H2: CAMK2A [iPTMnet]; DHCR7 [CellChatDB, CellPhoneDB]
- E2F4 (Transcription factor E2F4) regulates transcription of NR1H2 [HTRIdb; PMID 17531812]
- ELK1 (ETS domain-containing protein Elk-1) induces transcription of NR1H2 [DoRothEA-reviews, ExTRI, JASPAR, NTNU.Curated, ReMap, DoRothEA confidence A; PMID 17626048]
- ETS1 (Protein C-ets-1) induces transcription of NR1H2 [ExTRI, NTNU.Curated, PAZAR, DoRothEA confidence D; PMID 10675617]
- NR0B2 (Nuclear receptor subfamily 0 group B member 2) represses transcription of NR1H2 [SIGNOR; PMID 12198243]
- RBPJ (Recombining binding protein suppressor of hairless) represses transcription of NR1H2 [TFactS; PMID 15979417]
- SRF (Serum response factor) induces transcription of NR1H2 [ENCODE-proximal, ExTRI, NTNU.Curated, ReMap, DoRothEA confidence D; PMID 17626048]
- Phosphorylation at Ser426 by CAMK2G [PhosphoSite]
- Binding partners, no direction known: ACVRL1 [InnateDB, Lit-BM-17; PMID 12393874]; MDFI [HPRD, HuRI, IntAct, SPIKE; PMID 16189514, 19060904, 16713569]; MED1 [HINT, HPRD, Lit-BM-17; PMID 26120082, 15604093]; NCOA6 [HINT, HPRD, Lit-BM-17; PMID 11158331, 12724417, 15604093]; NCOR1 [HINT, HPRD, Lit-BM-17; PMID 12663743, 26120082, 15604093]; NCOR2 [HINT, HPRD, Lit-BM-17; PMID 16219912, 15604093]; NPY [HuRI, Lit-BM-17; PMID 15604093, 21988832]; NR1H2 [HINT, HPRD; PMID 12736258, 12819202, 19932617, 22406115, 24561505, 25435151, 27011007, 27599745, 27994765, 31202993, 31799433, 32248003, 32961480]; RXRG [HINT, HPRD, HuRI, IntAct, Lit-BM-17, Wang; PMID 25910212, 33961781, 15604093, 20211142, 21900206, 31515488]

Intercellular roles and location: intracellular, receptor
SignaLink pathways: Nuclear hormone receptor